MNXR205758: reaction in the MetaNetX namespace

Reaction: 2 S-adenosyl-L-homocysteine + 2 Methionine Synthase-Methylcob(I)Alamin + H(+) + NADP(+) = 2 S-adenosyl-L-methionine + 2 Methionine Synthase-Cob(Ii)Alamin + NADPH
Mass and charge balanced.
Compounds:
- S-adenosyl-L-homocysteine (MNXM1102167; chebi:57856), C14H20N6O5S, charge 0, SMILES NC1=NC=NC2=C1N=CN2[C@@H]1O[C@H](CSCC[C@H]([NH3+])C(=O)[O-])[C@@H](O)[C@H]1O
- Methionine Synthase-Methylcob(I)Alamin (MNXM1561001; vmhM:M00189), C70H100CoN17O16P*2, charge 1, SMILES [*]NC(=O)[C@H](CC1=CN=CN1)NC([*])=O.C[Co+]N1/C2=C(/C)C3=N/C(=C\C4=N/C(=C(/C)C5=N[C@@](C)(C1[C@H](CC(N)=O)[C@@]2(C)CCC(=O)NC[C@@H](C)OP(=O)(O)O[C@H]1[C@@H](O)[C@@H](N2C=NC6=C2C=C(C)C(C)=C6)O[C@@H]1CO)[C@@](C)(CC(N)=O)[C@@H]5CCC(N)=O)[C@@](C)(CC(N)=O)[C@@H]4CCC(N)=O)C(C)(C)[C@@H]3CCC(N)=O
- H(+) (MNXM1; mnx:PROTON), H, charge 1, SMILES [H+]
- NADP(+) (MNXM5; chebi:58349), C21H25N7O17P3, charge -3, SMILES NC(=O)C1=CC=C[N+]([C@@H]2O[C@H](COP(=O)([O-])OP(=O)([O-])OC[C@H]3O[C@@H](N4C=NC5=C4N=CN=C5N)[C@H](OP(=O)([O-])[O-])[C@@H]3O)[C@@H](O)[C@H]2O)=C1
- S-adenosyl-L-methionine (MNXM1363767; chebi:59789), C15H23N6O5S, charge 1, SMILES C[S+](CC[C@H]([NH3+])C(=O)[O-])C[C@H]1O[C@@H](N2C=NC3=C2N=CN=C3N)[C@H](O)[C@@H]1O
- Methionine Synthase-Cob(Ii)Alamin (MNXM1563707; vmhM:M00188), C69H97CoN17O16P*2, charge 1, SMILES [*]NC(=O)[C@H](CC1=CN=CN1)NC([*])=O.CC1=CC2=C(C=C1C)N([C@H]1O[C@H](CO)[C@@H](OP(=O)(O)O[C@H](C)CNC(=O)CC[C@@]3(C)/C4=C(\C)C5=N/C(=C\C6=N/C(=C(/C)C7=N[C@@](C)(C([C@@H]3CC(N)=O)N4[Co+])[C@@](C)(CC(N)=O)[C@@H]7CCC(N)=O)[C@@](C)(CC(N)=O)[C@@H]6CCC(N)=O)C(C)(C)[C@@H]5CCC(N)=O)[C@H]1O)C=N2
- NADPH (MNXM738702; chebi:57783), C21H26N7O17P3, charge -4, SMILES NC(=O)C1=CN([C@@H]2O[C@H](COP(=O)([O-])OP(=O)([O-])OC[C@H]3O[C@@H](N4C=NC5=C4N=CN=C5N)[C@H](OP(=O)([O-])[O-])[C@@H]3O)[C@@H](O)[C@H]2O)C=CC1

The same reaction in each source database:
- VMH HMR_9550: Nicotinamide adenine dinucleotide phosphate - reduced + 2 S-Adenosyl-L-methionine + 2 Methionine Synthase-Cob(Ii)Alamin => h + Nicotinamide adenine dinucleotide phosphate + 2 S-Adenosyl-L-homocysteine + 2 Methionine Synthase-Methylcob(I)Alamin
